Type: protein
Organism: Homo sapiens

Targets:
[this protein] up-regulates Action_potential (phenotype). PMID 33393208
[this protein] up-regulates Excitatory_synaptic_transmission (phenotype) (indirect). PMID 30849329
[this protein] up-regulates the quantity of calcium(2+) (small molecule) by relocalization. PMID 33393208, PMID 30849329

Regulator: CACNA1G
Identifier: O43497
Protein name: Voltage-dependent T-type calcium channel subunit alpha-1G